MitoticExtract_added_RanQ69L (Virtual Cell model, repository virtualcell/vcdb)

cloned from 'MitoticExtract_added_RanQ69L' owned by user Pralle
MitoticExtract_added_RanQ69L models the addition of exogenous RanQ69L to the mitotic extract
1) the equilibrium is simulated
2) sequentially 5 additions of 1uM RanQ69L are modeled

Compartments: MitoticCell; Cell; PM

Species
- addition_1uM_RanQ69L_2_Cell [Cell]: initial 1
- RCC1_RanQLt_Cell [Cell]: initial 0
- RCC1_RanQL_Cell [Cell]: initial 0
- RCC1_RanQLGDP_Cell [Cell]: initial 0
- ImpX_Cell [Cell]: initial 5
- ImpX_RanGTP_Cell [Cell]: initial 1e-09
- ImpX_RanGTP_BP1_Cell [Cell]: initial 1e-09
- RanQ69LGTP_Cell [Cell]: initial 0
- addition_1uM_RanQ69L_6_Cell [Cell]: initial 1
- Ran_GTP_Cell [Cell]: initial 3
- ImpX_RanQ69L_Cell [Cell]: initial 0
- BP1_Cell [Cell]: initial 2
- ImpX_RanQ69L_BP1_Cell [Cell]: initial 0
- RanQ69LGDP_Cell [Cell]: initial 0
- ImpB_BP1_RanQ69L_Cell [Cell]: initial 0
- CargoBImpB_Temp_Cell [Cell]: initial 1e-09
- ImpB_RanQ69L_Cell [Cell]: initial 0
- Rango_ImpB_Cell [Cell]: initial 1e-09
- BP1_RanQ69L_Cell [Cell]: initial 0
- RCC1_Cell [Cell]: initial 0.25
- BP1_RanGTP_Cell [Cell]: initial 1e-09
- RCC1_RanGTP_Cell [Cell]: initial 1e-09
- Ran_GDP_Cell [Cell]: initial 3
- RCC1_RanGDP_Cell [Cell]: initial 1e-09
- GDP_Cell [Cell]: initial 1.6
- GTP_Cell [Cell]: initial 470
- RanGAP_Cell [Cell]: initial 0.4
- ImpB_Cell [Cell]: initial 3
- CargoBet_ImpB_Cell [Cell]: initial 1e-09
- addition_1uM_RanQ69L_1_Cell [Cell]: initial 1
- ImpB_BP1_RanGTP_Cell [Cell]: initial 1e-09
- RCC1_Ran_Cell [Cell]: initial 1e-09
- ImpB_RanGTP_Cell [Cell]: initial 1e-09
- Rango_Cell [Cell]: initial 2
- RangoImpbTemp_Cell [Cell]: initial 1e-09
- CargoBet_Cell [Cell]: initial 8
- NTF2_RanGDP_Cell [Cell]: initial 1e-09
- NTF2_Cell [Cell]: initial 0.6
- addition_1uM_RanQ69L_3_Cell [Cell]: initial 1
- addition_1uM_RanQ69L_4_Cell [Cell]: initial 1
- addition_1uM_RanQ69L_5_Cell [Cell]: initial 1
- NTF2_RanQ69LGDP_Cell [Cell]: initial 0

Reactions
1. RCC1_NTF2_Ran_Exchange: RCC1_Cell [Cell] + NTF2_RanGDP_Cell [Cell] <=> NTF2_Cell [Cell] + RCC1_RanGDP_Cell [Cell]
   rate = (((Kf * RCC1_Cell) * NTF2_RanGDP_Cell) - ((Kr * NTF2_Cell) * RCC1_RanGDP_Cell))
   with Kf = 74 s-1.uM-1, Kr = 5.5e-11 s-1.uM-1
   in Cell
2. Intrinsic_hydrolysis: ImpB_RanQ69L_Cell [Cell] <=> RanQ69LGTP_Cell [Cell]
   rate = (1.0E-12 * ImpB_RanQ69L_Cell)
   in Cell
3. CargoBetaImpB_RanGTP_binding: CargoBet_ImpB_Cell [Cell] + Ran_GTP_Cell [Cell] <=> ImpB_RanGTP_Cell [Cell] + CargoBet_Cell [Cell]
   rate = (((Kf * CargoBet_ImpB_Cell) * Ran_GTP_Cell) - ((Kr * ImpB_RanGTP_Cell) * CargoBet_Cell))
   with Kf = 0.096 s-1.uM-1, Kr = 4.8e-12 s-1.uM-1
   in Cell
4. RCC1_RanQ69LGTP_release: RCC1_RanQLt_Cell [Cell] <=> RCC1_Cell [Cell] + RanQ69LGTP_Cell [Cell]
   rate = ((Kf * RCC1_RanQLt_Cell) - ((Kr * RCC1_Cell) * RanQ69LGTP_Cell))
   with Kf = 55 s-1, Kr = 100 s-1.uM-1
   in Cell
5. RCC1_RanQ69LGDP_binding: RCC1_Cell [Cell] + RanQ69LGDP_Cell [Cell] <=> RCC1_RanQLGDP_Cell [Cell]
   rate = (((Kf * RCC1_Cell) * RanQ69LGDP_Cell) - (Kr * RCC1_RanQLGDP_Cell))
   with Kf = 74 s-1.uM-1, Kr = 55 s-1
   in Cell
6. RCC1RanQ69L_GTP_binding: GTP_Cell [Cell] + RCC1_RanQL_Cell [Cell] <=> RCC1_RanQLt_Cell [Cell]
   rate = (((Kf * GTP_Cell) * RCC1_RanQL_Cell) - (Kr * RCC1_RanQLt_Cell))
   with Kf = 0.6 s-1.uM-1, Kr = 19 s-1
   in Cell
7. CargoBet_Imp_binding_2.step: CargoBImpB_Temp_Cell [Cell] <=> CargoBet_ImpB_Cell [Cell]
   rate = ((Kf * CargoBImpB_Temp_Cell) - (Kr * CargoBet_ImpB_Cell))
   with Kf = 0.0079 s-1, Kr = 0.0025 s-1
   in Cell
8. addition_RanQ69L_6: addition_1uM_RanQ69L_6_Cell [Cell] <=> RanQ69LGDP_Cell [Cell]
   rate = (kinjB * addition_1uM_RanQ69L_6_Cell * ((t > start) && (t < (start + tau))))
   with start = 9000 s, tau = 2 s, kinjB = 10 s-1
   in Cell
9. NTF2_RanGDP_binding: NTF2_Cell [Cell] + Ran_GDP_Cell [Cell] <=> NTF2_RanGDP_Cell [Cell]
   rate = (((Kf * NTF2_Cell) * Ran_GDP_Cell) - (Kr * NTF2_RanGDP_Cell))
   with Kf = 10 s-1.uM-1, Kr = 1 s-1
   in Cell
10. CargoBet_Imp_binding_1.step: CargoBet_Cell [Cell] + ImpB_Cell [Cell] <=> CargoBImpB_Temp_Cell [Cell]
   rate = (((Kf * CargoBet_Cell) * ImpB_Cell) - (Kr * CargoBImpB_Temp_Cell))
   with Kf = 0.49 s-1.uM-1, Kr = 0.017 s-1
   in Cell
11. addition_RanQ69L_3: addition_1uM_RanQ69L_3_Cell [Cell] <=> RanQ69LGDP_Cell [Cell]
   rate = (kinjB * addition_1uM_RanQ69L_3_Cell * ((t > start) && (t < (start + tau))))
   with start = 4500 s, tau = 2 s, kinjB = 10 s-1
   in Cell
12. addition_RanQ69L_2: addition_1uM_RanQ69L_2_Cell [Cell] <=> RanQ69LGDP_Cell [Cell]
   rate = (kinjB * addition_1uM_RanQ69L_2_Cell * ((t > start) && (t < (start + tau))))
   with start = 3000 s, tau = 2 s, kinjB = 10 s-1
   in Cell
13. ImpBranQ69L_RanBP1_binding: ImpB_RanQ69L_Cell [Cell] + BP1_Cell [Cell] <=> ImpB_BP1_RanQ69L_Cell [Cell]
   rate = (((Kf * ImpB_RanQ69L_Cell) * BP1_Cell) - (Kr * ImpB_BP1_RanQ69L_Cell))
   with Kf = 0.3 s-1.uM-1, Kr = 0.0004 s-1
   in Cell
14. Intrinsic_ImpBBP1RanQ69L_hydro: ImpB_BP1_RanQ69L_Cell [Cell] <=> RanQ69LGDP_Cell [Cell] + BP1_Cell [Cell] + ImpB_Cell [Cell]
   rate = (1.0E-6 * ImpB_BP1_RanQ69L_Cell)
   in Cell
15. Intrinsic_BP1RanQ69L_hydrol: BP1_RanQ69L_Cell [Cell] <=> RanQ69LGDP_Cell [Cell] + BP1_Cell [Cell]
   rate = (1.0E-12 * BP1_RanQ69L_Cell)
   in Cell
16. Intrinsic_ImpXBP1RanQ69L_hydro: ImpX_RanQ69L_BP1_Cell [Cell] <=> ImpX_Cell [Cell] + RanQ69LGDP_Cell [Cell]
   rate = (1.0E-9 * ImpX_RanQ69L_BP1_Cell)
   in Cell
17. RangoImpBtemp_RanQ69L_bind: RangoImpbTemp_Cell [Cell] + RanQ69LGTP_Cell [Cell] <=> ImpB_RanQ69L_Cell [Cell] + Rango_Cell [Cell]
   rate = (((Kf * RangoImpbTemp_Cell) * RanQ69LGTP_Cell) - ((Kr * ImpB_RanQ69L_Cell) * Rango_Cell))
   with Kf = 0.096 s-1.uM-1, Kr = 4.8e-12 s-1.uM-1
   in Cell
18. ImpX_RanQ69LGTP_binding: ImpX_Cell [Cell] + RanQ69LGTP_Cell [Cell] <=> ImpX_RanQ69L_Cell [Cell]
   rate = (((Kf * ImpX_Cell) * RanQ69LGTP_Cell) - (Kr * ImpX_RanQ69L_Cell))
   with Kf = 0.096 s-1.uM-1, Kr = 4.8e-06 s-1
   in Cell
19. ImpXRanQ69LGTP_RanBP1_binding: ImpX_RanQ69L_Cell [Cell] + BP1_Cell [Cell] <=> ImpX_RanQ69L_BP1_Cell [Cell]
   rate = (((Kf * ImpX_RanQ69L_Cell) * BP1_Cell) - (Kr * ImpX_RanQ69L_BP1_Cell))
   with Kf = 0.3 s-1.uM-1, Kr = 0.0004 s-1
   in Cell
20. CargoBImpBtemp_RanQ69L_binding: CargoBImpB_Temp_Cell [Cell] + RanQ69LGTP_Cell [Cell] <=> ImpB_RanQ69L_Cell [Cell] + CargoBet_Cell [Cell]
   rate = (((Kf * CargoBImpB_Temp_Cell) * RanQ69LGTP_Cell) - ((Kr * ImpB_RanQ69L_Cell) * CargoBet_Cell))
   with Kf = 0.096 s-1.uM-1, Kr = 4.8e-12 s-1.uM-1
   in Cell
21. RanQ69L_RanBP1_binding: RanQ69LGTP_Cell [Cell] + BP1_Cell [Cell] <=> BP1_RanQ69L_Cell [Cell]
   rate = (((Kf * RanQ69LGTP_Cell) * BP1_Cell) - (Kr * BP1_RanQ69L_Cell))
   with Kf = 0.3 s-1.uM-1, Kr = 0.0004 s-1
   in Cell
22. RangoImpB_RanGTP_binding: Rango_ImpB_Cell [Cell] + Ran_GTP_Cell [Cell] <=> Rango_Cell [Cell] + ImpB_RanGTP_Cell [Cell]
   rate = (((Kf * Rango_ImpB_Cell) * Ran_GTP_Cell) - ((Kr * Rango_Cell) * ImpB_RanGTP_Cell))
   with Kf = 0.096 s-1.uM-1, Kr = 4.8e-12 s-1.uM-1
   in Cell
23. RCC1_RanGDP_binding: Ran_GDP_Cell [Cell] + RCC1_Cell [Cell] <=> RCC1_RanGDP_Cell [Cell]
   rate = (((Kf * Ran_GDP_Cell) * RCC1_Cell) - (Kr * RCC1_RanGDP_Cell))
   with Kf = 74 s-1.uM-1, Kr = 55 s-1
   in Cell
24. GAPcatal_hydrolysis_RanGTPImpX: ImpX_RanGTP_BP1_Cell [Cell] <=> ImpX_Cell [Cell] + Ran_GDP_Cell [Cell] + BP1_Cell [Cell]
   modifier: RanGAP_Cell [Cell]
   rate = ((Vmax * ImpX_RanGTP_BP1_Cell) / (Km + ImpX_RanGTP_BP1_Cell))
   with Km = 0.43 uM, Vmax = (RanGAP_Kat5 * RanGAP_Cell) uM.s-1, RanGAP_Kat5 = 6 s-1
   in Cell
25. RCC1Ran_GDP_release: RCC1_RanGDP_Cell [Cell] <=> RCC1_Ran_Cell [Cell] + GDP_Cell [Cell]
   rate = ((Kf * RCC1_RanGDP_Cell) - ((Kr * RCC1_Ran_Cell) * GDP_Cell))
   with Kf = 21 s-1, Kr = 11 s-1.uM-1
   in Cell
26. NTF2_RanQ69LGDP_binding: RanQ69LGDP_Cell [Cell] + NTF2_Cell [Cell] <=> NTF2_RanQ69LGDP_Cell [Cell]
   rate = (((Kf * RanQ69LGDP_Cell) * NTF2_Cell) - (Kr * NTF2_RanQ69LGDP_Cell))
   with Kf = 10 s-1.uM-1, Kr = 1 s-1
   in Cell
27. RCC1_NTF2_RanQ69L_Exchange: NTF2_RanQ69LGDP_Cell [Cell] + RCC1_Cell [Cell] <=> RCC1_RanQLGDP_Cell [Cell]
   rate = (((Kf * NTF2_RanQ69LGDP_Cell) * RCC1_Cell) - (Kr * RCC1_RanQLGDP_Cell))
   with Kf = 74 s-1.uM-1, Kr = 5.5e-11 s-1
   in Cell
28. Rango_Imp_binding_2.step: RangoImpbTemp_Cell [Cell] <=> Rango_ImpB_Cell [Cell]
   rate = ((Kf * RangoImpbTemp_Cell) - (Kr * Rango_ImpB_Cell))
   with Kf = 0.02 s-1, Kr = 0.002 s-1
   in Cell
29. RangoImpBtemp_RanGTP_binding: Ran_GTP_Cell [Cell] + RangoImpbTemp_Cell [Cell] <=> Rango_Cell [Cell] + ImpB_RanGTP_Cell [Cell]
   rate = (((Kf * Ran_GTP_Cell) * RangoImpbTemp_Cell) - ((Kr * Rango_Cell) * ImpB_RanGTP_Cell))
   with Kf = 0.096 s-1.uM-1, Kr = 4.8e-12 s-1.uM-1
   in Cell
30. ImpB_RanGTP_binding: Ran_GTP_Cell [Cell] + ImpB_Cell [Cell] <=> ImpB_RanGTP_Cell [Cell]
   rate = (((Kf * Ran_GTP_Cell) * ImpB_Cell) - (Kr * ImpB_RanGTP_Cell))
   with Kf = 0.096 s-1.uM-1, Kr = 4.8e-06 s-1
   in Cell
31. RCC1RanQ69L_GDP_release: RCC1_RanQLGDP_Cell [Cell] <=> GDP_Cell [Cell] + RCC1_RanQL_Cell [Cell]
   rate = ((Kf * RCC1_RanQLGDP_Cell) - ((Kr * GDP_Cell) * RCC1_RanQL_Cell))
   with Kf = 21 s-1, Kr = 11 s-1.uM-1
   in Cell
32. RanBP1_RanGTP_binding: Ran_GTP_Cell [Cell] + BP1_Cell [Cell] <=> BP1_RanGTP_Cell [Cell]
   rate = (((Kf * Ran_GTP_Cell) * BP1_Cell) - (Kr * BP1_RanGTP_Cell))
   with Kf = 0.3 s-1.uM-1, Kr = 0.0004 s-1
   in Cell
33. ImpB_RanQ69L_binding: ImpB_Cell [Cell] + RanQ69LGTP_Cell [Cell] <=> ImpB_RanQ69L_Cell [Cell]
   rate = (((Kf * ImpB_Cell) * RanQ69LGTP_Cell) - (Kr * ImpB_RanQ69L_Cell))
   with Kf = 0.096 s-1.uM-1, Kr = 4.8e-06 s-1
   in Cell
34. addition_RanQ69L_1: addition_1uM_RanQ69L_1_Cell [Cell] <=> RanQ69LGDP_Cell [Cell]
   rate = (kinjB * addition_1uM_RanQ69L_1_Cell * ((t > start) && (t < (start + tau))))
   with start = 1500 s, tau = 2 s, kinjB = 10 s-1
   in Cell
35. Intrinsic_RanQ69L_hydrolysis: RanQ69LGTP_Cell [Cell] <=> RanQ69LGDP_Cell [Cell]
   rate = (1.0E-9 * RanQ69LGTP_Cell)
   in Cell
36. GAPcatal_hydrolysis_RanGTPImpB: ImpB_BP1_RanGTP_Cell [Cell] <=> ImpB_Cell [Cell] + Ran_GDP_Cell [Cell] + BP1_Cell [Cell]
   modifier: RanGAP_Cell [Cell]
   rate = ((Vmax * ImpB_BP1_RanGTP_Cell) / (Km + ImpB_BP1_RanGTP_Cell))
   with Km = 0.43 uM, Vmax = (RanGAP_Kat7 * RanGAP_Cell) uM.s-1, RanGAP_Kat7 = 6 s-1
   in Cell
37. RangoImpB_RanQ69L_binding: Rango_ImpB_Cell [Cell] + RanQ69LGTP_Cell [Cell] <=> Rango_Cell [Cell] + ImpB_RanQ69L_Cell [Cell]
   rate = (((Kf * Rango_ImpB_Cell) * RanQ69LGTP_Cell) - ((Kr * Rango_Cell) * ImpB_RanQ69L_Cell))
   with Kf = 0.096 s-1.uM-1, Kr = 4.8e-12 s-1.uM-1
   in Cell
38. RCC1Ran_GTP_binding: RCC1_Ran_Cell [Cell] + GTP_Cell [Cell] <=> RCC1_RanGTP_Cell [Cell]
   rate = (((Kf * RCC1_Ran_Cell) * GTP_Cell) - (Kr * RCC1_RanGTP_Cell))
   with Kf = 0.6 s-1.uM-1, Kr = 19 s-1
   in Cell
39. Rango_Imp_binding_1.step: ImpB_Cell [Cell] + Rango_Cell [Cell] <=> RangoImpbTemp_Cell [Cell]
   rate = (((Kf * ImpB_Cell) * Rango_Cell) - (Kr * RangoImpbTemp_Cell))
   with Kf = 0.5 s-1.uM-1, Kr = 0.01 s-1
   in Cell
40. ImpBranGTP_RanBP1_binding: ImpB_RanGTP_Cell [Cell] + BP1_Cell [Cell] <=> ImpB_BP1_RanGTP_Cell [Cell]
   rate = (((Kf * ImpB_RanGTP_Cell) * BP1_Cell) - (Kr * ImpB_BP1_RanGTP_Cell))
   with Kf = 0.3 s-1.uM-1, Kr = 0.0004 s-1
   in Cell
41. CargoBet_ImpB_RanQ69L_binding: CargoBet_ImpB_Cell [Cell] + RanQ69LGTP_Cell [Cell] <=> CargoBet_Cell [Cell] + ImpB_RanQ69L_Cell [Cell]
   rate = (((Kf * CargoBet_ImpB_Cell) * RanQ69LGTP_Cell) - ((Kr * CargoBet_Cell) * ImpB_RanQ69L_Cell))
   with Kf = 0.096 s-1.uM-1, Kr = 4.8e-12 s-1.uM-1
   in Cell
42. RCC1_RanGTP_release: RCC1_RanGTP_Cell [Cell] <=> Ran_GTP_Cell [Cell] + RCC1_Cell [Cell]
   rate = ((Kf * RCC1_RanGTP_Cell) - ((Kr * Ran_GTP_Cell) * RCC1_Cell))
   with Kf = 55 s-1, Kr = 100 s-1.uM-1
   in Cell
43. addition_RanQ69L_5: addition_1uM_RanQ69L_5_Cell [Cell] <=> RanQ69LGDP_Cell [Cell]
   rate = (kinjB * addition_1uM_RanQ69L_5_Cell * ((t > start) && (t < (start + tau))))
   with start = 7500 s, tau = 2 s, kinjB = 10 s-1
   in Cell
44. addition_RanQ69L_4: addition_1uM_RanQ69L_4_Cell [Cell] <=> RanQ69LGDP_Cell [Cell]
   rate = (kinjB * addition_1uM_RanQ69L_4_Cell * ((t > start) && (t < (start + tau))))
   with start = 6000 s, tau = 2 s, kinjB = 10 s-1
   in Cell
45. CargoBImpBtemp_RanGTP_binding: Ran_GTP_Cell [Cell] + CargoBImpB_Temp_Cell [Cell] <=> ImpB_RanGTP_Cell [Cell] + CargoBet_Cell [Cell]
   rate = (((Kf * Ran_GTP_Cell) * CargoBImpB_Temp_Cell) - ((Kr * ImpB_RanGTP_Cell) * CargoBet_Cell))
   with Kf = 0.096 s-1.uM-1, Kr = 4.8e-12 s-1.uM-1
   in Cell
46. ImpX_RanGTP_binding: ImpX_Cell [Cell] + Ran_GTP_Cell [Cell] <=> ImpX_RanGTP_Cell [Cell]
   rate = (((Kf * ImpX_Cell) * Ran_GTP_Cell) - (Kr * ImpX_RanGTP_Cell))
   with Kf = 0.096 s-1.uM-1, Kr = 4.8e-06 s-1
   in Cell
47. GAPcatal_hydrolysis_RanGTP: Ran_GTP_Cell [Cell] <=> Ran_GDP_Cell [Cell]
   modifier: RanGAP_Cell [Cell]
   rate = ((Vmax * Ran_GTP_Cell) / (Km + Ran_GTP_Cell))
   with Km = 0.7 uM, Vmax = (RanGAPCell_Kcat1 * RanGAP_Cell) uM.s-1, RanGAPCell_Kcat1 = 20.1 s-1
   in Cell
48. ImpXRanGTP_RanBP1_binding: ImpX_RanGTP_Cell [Cell] + BP1_Cell [Cell] <=> ImpX_RanGTP_BP1_Cell [Cell]
   rate = (((Kf * ImpX_RanGTP_Cell) * BP1_Cell) - (Kr * ImpX_RanGTP_BP1_Cell))
   with Kf = 0.3 s-1.uM-1, Kr = 0.0004 s-1
   in Cell
49. GAPcatal_hydrolysis_RanGTPBP1: BP1_RanGTP_Cell [Cell] <=> BP1_Cell [Cell] + Ran_GDP_Cell [Cell]
   modifier: RanGAP_Cell [Cell]
   rate = ((Vmax * BP1_RanGTP_Cell) / (Km + BP1_RanGTP_Cell))
   with Km = 0.1 uM, Vmax = (RanGAPCell_Kcat * RanGAP_Cell) uM.s-1, RanGAPCell_Kcat = 21.2 s-1
   in Cell